adhesion to matrix
Organism: Homo sapiens
Source: GO Intercell, mainclass

Members (473):
- ABI3BP, ABL1, ACER2, ACHE, ACTG1, ACTN1, ACTN2, ACTN3, ACTN4, ACVRL1, ADAM15, ADAM9, ADAMTS12, ADAMTS13, ADAMTS15, ADAMTS5, ADAMTS9, ADAMTSL2, ADAMTSL5, ADGRG1, ADGRG6, ADGRL3, AGER, AGR2, AGRN, AJAP1, AJUBA, AKIP1, ALOX15, AMELX, ANGPT1, ANGPT2, ANGPTL3, ANKRD28, ANTXR1, ANXA1, ANXA2, AP1AR, APOA1, APOD, ARHGAP6, ARHGEF7, ARL2, ARPC2, ATP1B2, ATXN3, AXL, BAIAP2, BAIAP2L1, BCAM
- BCL2, BCL2L11, BCL6, BCR, BGLAP, BGN, BRAF, BSG, BST1, C1QBP, CALR, CAMSAP3, CARMIL1, CASK, CASS4, CCDC80, CCL21, CCL25, CCL28, CCN1, CCN2, CCR7, CD200, CD248, CD34, CD36, CD3E, CD44, CD47, CD63, CD96, CDC42, CDC42EP1, CDH1, CDH11, CDH13, CDH5, CDK5, CDK6, CDKN2A, CEACAM6, CEMP1, CFL1, CHADL, CIB1, CLASP1, CLASP2, CLDN19, CLDN3, CLEC14A
- CLSTN3, CNN3, CNTN1, CNTN2, CNTN4, CNTN5, CNTN6, COL11A1, COL13A1, COL16A1, COL17A1, COL1A1, COL26A1, COL3A1, COL5A3, COL8A1, CORO1A, CORO1C, CORO2B, CRK, CRKL, CSF1, CSPG5, CTNNB1, CTNND1, CTSS, CTTN, CUL5, CX3CL1, CXADR, DAB2, DAG1, DAPK3, DCN, DDR1, DEFB118, DISC1, DLC1, DMP1, DMTN, DOCK1, DOCK5, DSC2, DSCAM, DSCAML1, DSG2, DSP, DUSP22, DUSP3, ECM2
- EDA, EDIL3, EFEMP2, EFNA1, EFNA5, EGFL6, EGFLAM, ELN, EMB, EMILIN1, EMP2, EPB41L5, EPCAM, EPDR1, EPHA1, EPHA3, EPHB1, EPHB3, ESAM, FAM107A, FAT2, FBLN1, FBLN2, FBLN5, FER, FERMT1, FERMT2, FERMT3, FGA, FGB, FGG, FKRP, FLNA, FN1, FOXF1, FREM1, FUT1, FZD4, FZD7, GAS6, GBP1, GCNT2, GFUS, GLDN, GPC1, GPM6B, GREM1, GSK3A, GSK3B, HAS2
- HMCN1, HOXA7, HOXD3, HPSE, HRG, HSD17B12, HTN1, IGSF9, ILK, ITGA1, ITGA10, ITGA11, ITGA2, ITGA2B, ITGA3, ITGA4, ITGA5, ITGA6, ITGA7, ITGA8, ITGA9, ITGAL, ITGAM, ITGAV, ITGAX, ITGB1, ITGB1BP1, ITGB2, ITGB3, ITGB4, ITGB5, ITGB6, ITGB7, ITGB8, ITGBL1, IZUMO1, JAG1, JAK2, JAM3, JUP, KANK1, KDR, KIF14, KRT18, L1CAM, LACRT, LAMA5, LAMB1, LAMC1, LDB1
- LEF1, LGALS1, LGALS3, LIMCH1, LIMS1, LIMS2, LPXN, LRRC15, LRRC4, LRRC4B, LRRC4C, LTBP1, LTBP2, LYPD3, LYVE1, MACF1, MADCAM1, MAP4K4, MCAM, MDK, MELTF, MERTK, MICALL2, MINK1, MIP, MKLN1, MMP12, MMP14, MSLN, MSLNL, MUC4, MYADM, MYF5, MYO1G, MYOC, MYPN, NDNF, NECTIN1, NECTIN3, NECTIN4, NEDD9, NEXMIF, NEXN, NF1, NF2, NFASC, NID1, NID2, NINJ1, NOTCH1
- NPNT, NPTN, NPY, NPY2R, NRCAM, NRP1, NTN4, NTNG1, OLFM4, OLFML2A, OLFML2B, ONECUT1, ONECUT2, OTOA, P4HB, PAK4, PALLD, PARVA, PARVB, PARVG, PDGFB, PDLIM1, PDLIM5, PDPN, PEAK1, PECAM1, PHLDB2, PIK3CB, PIK3R1, PIP5K1A, PKD1, PKHD1, PKP2, PKP3, PLAU, PLEKHA2, PLET1, PLG, PLPP3, PLXNB3, POLDIP2, POLR2A, POPDC1, POSTN, PPARD, PPFIA1, PPFIA2, PPM1F, PPP1CA, PREX1
- PRKCE, PRKX, PTEN, PTK2, PTK2B, PTPN1, PTPRA, PTPRJ, PTPRK, PTPRO, PVR, PXDN, PXN, RAB10, RAB1A, RAB40C, RAC1, RAC2, RAC3, RADIL, RASA1, RCC2, RELL2, RHOA, RHOD, RIN2, RNF7, ROBO3, ROBO4, ROCK1, ROCK2, RPSA, RPSA2, RRAS, RREB1, RSU1, S100A10, S100A11, SDC4, SEMA3E, SERPINE1, SFRP1, SGCE, SHH, SIGLEC1, SIRPA, SKAP1, SLC9A1, SLIT2, SLK
- SMAD3, SMAD6, SMOC1, SMOC2, SNED1, SORBS1, SORBS3, SPARC, SPARCL1, SPOCK1, SPOCK2, SPOCK3, SPP1, SPRY4, SRC, SRCIN1, SRF, SRGAP2, SSC5D, STATH, STK4, STON1, STRC, STRCP1, STXBP6, SVEP1, TACSTD2, TAOK2, TBCD, TECTA, TEK, TESK1, TESK2, TGFBI, THBS1, THBS3, THSD1, THY1, TIAM1, TIMM10B, TINAGL1, TLN1, TMEM8B, TMIGD1, TMOD3, TNFRSF12A, TNN, TNXB, TRIM29, TRIOBP
- TRIP6, TRPM7, TSC1, TTYH1, TYRO3, UNC13D, UTRN, VAMP3, VCAM1, VCL, VEGFA, VIT, VTN, VWA1, VWA2, VWC2, VWF, WASHC2C, WDPCP, WHAMM, WNT1, WNT4, ZYX